Ortholog: DNA-binding protein REPIN1
KEGG ortholog K28927
Symbol: REPIN1

Genes in model organisms:
* Homo sapiens (human): REPIN1
